Pathway figure: Translesion synthesis
Paper: DNA damage tolerance in stem cells, ageing, mutagenesis, disease and cancer therapy. Bas Pilzecker, et al. Nucleic Acids Res. 2019 Aug 22;47(14):7163-7181. PMC6698745, F2
Text mining of the figure suggests these Homo sapiens genes: PCNA, POLI, POLE, POLH, POLK, REV1, RAD18, USP1, SPRTN
Text mining of the figure suggests these Mus musculus genes: Pcna, Poli, Pole, Polh, Polk, Rev1, Rad18, Usp1, Sprtn

Caption: Translesion synthesis. TLS pathways are regulated by PCNA K164 ubiquitination or REV1. PCNA Ub can also interact with REV1 directly, as with other TLS polymerases. PAF15 is degraded upon fork stalling, which allows PCNA to interact with TLS polymerases. RPA recruits RAD6/RAD18 ligase that can ubiquitinate PCNA to recruit TLS polymerases. SPRTN binds PCNA Ub preventing PCNA deubiquitylation. After TLS is completed, the TLS polymerase replaced again by the replicative polymerase. In the REV1-dependent pathway, REV1 can recruit other TLS polymerases. Figure adapted from ().
